MNXR180730: acyl-CoA: diacylglycerol acyltransferase (18:1(11Z))

Reaction: 1,2-Diacyl-sn-glycerol (1,2-di-(9Z)-octadecenoyl, 18:1(9Z)/18:1(9Z)) (MNXM145565) + (11Z)-octadecenoyl-CoA (MNXM728520) = CoA (MNXM727276) + Triacylglycerol (18:1(9Z)/18:1(9Z)/18:1(11Z)) (MNXM728172)
Not balanced or not checked.
Compounds:
- 1,2-Diacyl-sn-glycerol (1,2-di-(9Z)-octadecenoyl, 18:1(9Z)/18:1(9Z)) (MNXM145565; biggM:12dgr1819Z1819Z)
- (11Z)-octadecenoyl-CoA (MNXM728520; chebi:75121), C39H64N7O17P3S, charge -4, SMILES CCCCCC/C=C\CCCCCCCCCC(=O)SCCNC(=O)CCNC(=O)[C@H](O)C(C)(C)COP(=O)([O-])OP(=O)([O-])OC[C@H]1O[C@@H](N2C=NC3=C2N=CN=C3N)[C@H](O)[C@@H]1OP(=O)([O-])[O-]
- CoA (MNXM727276; chebi:57287), C21H32N7O16P3S, charge -4, SMILES CC(C)(COP(=O)([O-])OP(=O)([O-])OC[C@H]1O[C@@H](N2C=NC3=C2N=CN=C3N)[C@H](O)[C@@H]1OP(=O)([O-])[O-])[C@@H](O)C(=O)NCCC(=O)NCCS
- Triacylglycerol (18:1(9Z)/18:1(9Z)/18:1(11Z)) (MNXM728172; seedM:cpd30601)

The same reaction in each source database:
- ModelSEED rxn34837 (acyl-CoA: diacylglycerol acyltransferase (18:1(11Z)); R_ACOADAGAT1819Z1819Z18111Z): 1,2-Diacyl-sn-glycerol (1,2-di-(9Z)-octadecenoyl, 18:1(9Z)/18:1(9Z)) + (11Z)-octadecenoyl-coa = CoA + Triacylglycerol (18:1(9Z)/18:1(9Z)/18:1(11Z))
